CAMK2D
Type: protein
Organism: Homo sapiens
Identifier: Q13557
Protein name: Calcium/calmodulin-dependent protein kinase type II subunit delta

Curated causal relations that act on it:
- calcium(2+) (small molecule) up-regulates the activity of CAMK2D by chemical activation.
  Evidence (PMID 19725819; Homo sapiens): Upon binding of the Ca2+/calmodulin complex to the binding domain of CaMKII, it is activated via autophosphorylation, then remaining active independent of of Ca2+ levels.
- CAMK2D (Calcium/calmodulin-dependent protein kinase type II subunit delta) up-regulates CAMK2D by phosphorylation.
  Evidence (PMID 19725819; Homo sapiens): Upon binding of the Ca2+/calmodulin complex to the binding domain of CaMKII, it is activated via autophosphorylation, then remaining active independent of of Ca2+ levels.